msbA, lipid ABC transporter permease/ATPase (Escherichia coli K-12)
============================================================

Lipid-related gene in the LIPID MAPS Proteome Database (LMP007602). Gene ID 945530. UniProt P60752.

Synonyms: ECK0905; JW0897
Summary: MsbA PDB structures 1JSQ, 1PF4 and 1Z2R, and any conclusions derived from these structures, have been retracted due to a software data inversion error (Chang, 2006). [More information is available at EcoGene: EG10613]. Lipid A serves as a hydrophobic membrane anchor for the lipopolysaccharide, which is a major component of the outer leaflet of the outer membranes of Gram-negative bacteria. [More information is available at EcoCyc: EG10613].
Function: Involved in lipid A export and possibly also in glycerophospholipid export and for biogenesis of the outer membrane. Transmembrane domains (TMD) form a pore in the inner membrane and the ATP-binding domain (NBD) is responsible for energy generation.
Similarity: Belongs to the ABC transporter superfamily. Lipid exporter (TC 3.A.1.106) family. {ECO:0000255 HAMAP-Rule:MF_01703}.
Similarity: Contains 1 ABC transmembrane type-1 domain. {ECO:0000255 HAMAP-Rule:MF_01703}.
Similarity: Contains 1 ABC transporter domain. {ECO:0000255 HAMAP- Rule:MF_01703}.
Subcellular Location: Cell inner membrane {ECO:0000255 HAMAP- Rule:MF_01703, ECO:0000269 PubMed:15919996, ECO:0000269 PubMed:8809774}; Multi-pass membrane protein {ECO:0000255 HAMAP-Rule:MF_01703, ECO:0000269 PubMed:15919996, ECO:0000269 PubMed:8809774}.
Subunit: Homodimer. {ECO:0000255 HAMAP-Rule:MF_01703}.
KEGG pathways: ABC transporters
GO function: ATP binding (IDA); drug binding (IDA); lipid binding (IDA); lipid transporter activity (IMP); lipid-transporting ATPase activity (IDA); lipopolysaccharide-transporting ATPase activity (IDA)
GO process: carbohydrate derivative transport (IDA); lipid transport (IMP)
GO component: ATP-binding cassette (ABC) transporter complex (IEA); membrane (IDA)
Domains: AAA+ ATPase domain; ABC transporter type 1, transmembrane domain; ABC transporter, conserved site; ABC_transporter-like; ABC_transpr_lipidA; ABC_transptr_TM_dom; P-loop containing nucleoside triphosphate hydrolase